Folic Acid (part 2 of 43)
Mus musculus, Comparative Toxicogenomics Database, MeSH D005492

- Socs1, Socs3 (PMID 27738387)
- Tnfrsf12a, Tnfsf12 (PMID 17003819)
- Vegfa, Vegfc (PMID 25912570)
- Agtr2 (PMID 12969123)
- Cst3 (PMID 31447676)
- Diablo (PMID 12969128)
- Fgf23 (PMID 30405444)
- Fn1 (PMID 29380373)
- Mmp7 (PMID 15149334)
- Prkn (PMID 26547318)
- Slc17a7 (PMID 25006883)
- Tnf (PMID 16595132)
- Vhl (PMID 14633603)

Folic Acid affects the expression of mRNA:
- Akap14, Calm1, Caly, Ckb, Clip3, Cox11, Esr1, Fkbp6, Fmr1nb, Hspbap1, Khsrp, Klra1, Klra17, Map1lc3b, Mrgprg, Myl12b, Nkx2-1, Or8s2, Rnu1b6, Shc4, St6galnac1 (PMID 25629700)
- Adcy3, Adcy8, Dnmt1, Dnmt3a, Pclo, Rapgef4 (PMID 29986310)
- Auts2, Hsp90ab1, Nfix, Runx1, Vgll2 (PMID 26547318)
- Ccnd1 (PMID 39617304)
- Cdkn2a (PMID 17585020)

Folic Acid results in decreased expression of protein:
- Aspg, Cyp2e1, Dnajc12, Npr3, Pah, Pck1, Slc13a2, Slc22a1, Slc22a6, Slc22a8, Slc2a2, Slc34a1, Slc34a3, Slc6a13, Ttc36 (PMID 38272249)
- Alb, Nos3 (PMID 33404076)
- Bcl2, Fadd (PMID 29068127)
- Cdh1, Ppargc1a (PMID 31447676)
- Hif1a, Vegfa (PMID 14633603)
- Bcl2l1 (PMID 16595132)
- Cnr2 (PMID 29789558)
- Gad1 (PMID 26547318)
- Vgll2 (PMID 25006883)

Folic Acid deficiency affects the expression of mRNA:
- Egr2, Ifi204, Ifi44, Irf7, Irf9, Isg15, Khdrbs3, Mx1, Oas2, Oas3, Oasl1, Rsad2, Stat2 (PMID 32304770)

Folic Acid deficiency results in increased expression of mRNA:
- Ifi209, Ifi35, Ifih1, Ifit3, Stat1 (PMID 32304770)
- Acaca, Fasn (PMID 30153273)
- Smpd1 (PMID 21893018)

Folic Acid deficiency results in increased expression of protein:
- Ada, Mtr, Sod2 (PMID 25384423)
- Acta2, S100a4 (PMID 21647593)
- Des (PMID 21893018)
- Gal (PMID 28471487)
- Il1b (PMID 22647887)

Folic Acid deficiency results in decreased expression of mRNA:
- Ahcy, Bhmt, Mtr (PMID 25384423)
- Apob, Cd36 (PMID 30153273)
- Alx3 (PMID 20534379)

Folic Acid results in increased phosphorylation of protein:
- Mapk1, Mapk3, Nr3c1 (PMID 30920123)
- Mapk8, Smad3 (PMID 31447676)
- Akt1 (PMID 23255615)

Folic Acid deficiency results in decreased expression of protein:
- Ahcy, Bhmt, Cbs (PMID 25384423)
- Cdh3, Nphs2 (PMID 21647593)

Folic Acid results in decreased expression of:
- Atp5f1b, mt-Co1, Ndufb8, Ppargc1a, Tfam (PMID 24275386)

Folic Acid deficiency results in decreased expression of:
- Cat, Gpx4, Gss, Mef2a, Mef2d (PMID 25384423)

Folic Acid affects the methylation of gene:
- Adcy3, Rapgef4 (PMID 29986310)

Folic Acid results in increased activity of protein:
- Amd1 (PMID 17371283)
- Casp3 (PMID 31447676)

Folic Acid affects the methylation of promoter:
- Cdkn2a (PMID 17585020)
- Nr3c1 (PMID 30920123)

Folic Acid results in increased methylation of mRNA:
- Igf2r, Wnt3a (PMID 22959928)

Folic Acid results in decreased methylation of mRNA:
- Kcnk9, Mest (PMID 22959928)

Folic Acid results in increased methylation of gene:
- a (PMID 16357241)

Folic Acid deficiency results in increased secretion of protein:
- Alb (PMID 21647593)

Folic Acid deficiency results in increased activity of protein:
- Casp1 (PMID 22647887)

Folic Acid results in increased expression of protein modified form:
- Casp9 (PMID 29068127)

Folic Acid affects the activity of protein:
- Dnmt1 (PMID 16855792)

Folic Acid deficiency affects the phosphorylation of protein:
- H2ax (PMID 28471487)

Folic Acid results in increased secretion of protein:
- Il10 (PMID 27738387)

Folic Acid deficiency results in decreased secretion of protein:
- Ins1 (PMID 30153273)

Folic Acid results in decreased activity of protein:
- Mthfr (PMID 25733650)

Folic Acid deficiency affects the expression of protein:
- Myhc (PMID 28471487)

Folic Acid affects the localization of protein:
- Srebf1 (PMID 25733650)

Interactions in context:
- Folic Acid inhibits the reaction [1,2-Dimethylhydrazine results in increased expression of AAAS mRNA] (PMID 22206623)
- [1,2-Dimethylhydrazine co-treated with Folic Acid] results in decreased expression of AACS mRNA (PMID 22206623)
- [1,2-Dimethylhydrazine co-treated with Folic Acid] results in decreased expression of AAGAB mRNA (PMID 22206623)
- [1,2-Dimethylhydrazine co-treated with Folic Acid] results in decreased expression of AAMDC mRNA (PMID 22206623)
- Folic Acid inhibits the reaction [1,2-Dimethylhydrazine results in increased expression of AAMP mRNA] (PMID 22206623)
- Folic Acid inhibits the reaction [1,2-Dimethylhydrazine results in decreased expression of AANAT mRNA] (PMID 22206623)
- [Methionine deficiency co-treated with Choline deficiency co-treated with Folic Acid deficiency] results in decreased methylation of AARD gene (PMID 20938992)
- Folic Acid inhibits the reaction [1,2-Dimethylhydrazine results in increased expression of AARS1 mRNA] (PMID 22206623)
- [1,2-Dimethylhydrazine co-treated with Folic Acid] results in decreased expression of ABAT mRNA (PMID 22206623)
- [Methionine deficiency co-treated with Choline deficiency co-treated with Folic Acid deficiency] results in decreased expression of ABAT mRNA (PMID 20938992)
- [Methionine deficiency co-treated with Choline deficiency co-treated with Folic Acid deficiency] results in increased expression of ABCA5 mRNA (PMID 20938992)
- [1,2-Dimethylhydrazine co-treated with Folic Acid] results in increased expression of ABCA7 mRNA (PMID 22206623)
- [Methionine deficiency co-treated with Choline deficiency co-treated with Folic Acid deficiency] results in decreased expression of ABCA8A mRNA (PMID 20938992)
- [Methionine deficiency co-treated with Choline deficiency co-treated with Folic Acid deficiency] results in decreased expression of ABCB10 mRNA (PMID 20938992)
- [Methionine deficiency co-treated with Choline deficiency co-treated with Folic Acid deficiency] results in decreased expression of ABCB11 mRNA (PMID 20938992)
- [Methionine deficiency co-treated with Choline deficiency co-treated with Folic Acid deficiency] results in increased expression of ABCB1B mRNA (PMID 20938992)
- [1,2-Dimethylhydrazine co-treated with Folic Acid] results in decreased expression of ABCB6 mRNA (PMID 22206623)
- Folic Acid inhibits the reaction [1,2-Dimethylhydrazine results in increased expression of ABCB8 mRNA] (PMID 22206623)
- [1,2-Dimethylhydrazine co-treated with Folic Acid] results in decreased expression of ABCB9 mRNA (PMID 22206623)
- [Methionine deficiency co-treated with Choline deficiency co-treated with Folic Acid deficiency] results in increased expression of ABCC1 mRNA (PMID 20938992)
- Folic Acid inhibits the reaction [1,2-Dimethylhydrazine results in decreased expression of ABCC3 mRNA] (PMID 22206623)
- [Methionine deficiency co-treated with Choline deficiency co-treated with Folic Acid deficiency] results in decreased expression of ABCC3 mRNA (PMID 20938992)
- [Methionine co-treated with Choline co-treated with Folic Acid co-treated with Betaine co-treated with Vitamin B 12 co-treated with Zinc co-treated with Phenobarbital] results in increased expression of ABCC4 mRNA (PMID 33549593)
- [Methionine deficiency co-treated with Choline deficiency co-treated with Folic Acid deficiency] results in increased expression of ABCC4 mRNA (PMID 20938992)
- [Methionine deficiency co-treated with Choline deficiency co-treated with Folic Acid deficiency] results in decreased methylation of ABCC5 gene (PMID 20938992)
- [Methionine deficiency co-treated with Choline deficiency co-treated with Folic Acid deficiency] results in decreased methylation of and results in increased expression of ABCC5 (PMID 20938992)
- [Methionine deficiency co-treated with Choline deficiency co-treated with Folic Acid deficiency] results in increased expression of ABCC5 mRNA (PMID 20938992)
- [1,2-Dimethylhydrazine co-treated with Folic Acid] results in increased expression of ABCC8 mRNA (PMID 22206623)
- Folic Acid inhibits the reaction [1,2-Dimethylhydrazine results in decreased expression of ABCD3 mRNA] (PMID 22206623)
- Folic Acid inhibits the reaction [1,2-Dimethylhydrazine results in increased expression of ABCD4 mRNA] (PMID 22206623)
- [1,2-Dimethylhydrazine co-treated with Folic Acid] results in increased expression of ABCE1 mRNA (PMID 22206623)
- Folic Acid inhibits the reaction [1,2-Dimethylhydrazine results in increased expression of ABCF1 mRNA] (PMID 22206623)
- Folic Acid inhibits the reaction [1,2-Dimethylhydrazine results in increased expression of ABCF2 mRNA] (PMID 22206623)
- [Methionine deficiency co-treated with Choline deficiency co-treated with Folic Acid deficiency] results in decreased methylation of ABCF2 gene (PMID 20938992)
- [Methionine deficiency co-treated with Choline deficiency co-treated with Folic Acid deficiency] results in increased methylation of ABCG2 gene (PMID 20938992)
- Folic Acid inhibits the reaction [1,2-Dimethylhydrazine results in decreased expression of ABCG4 mRNA] (PMID 22206623)
- [1,2-Dimethylhydrazine co-treated with Folic Acid] results in decreased expression of ABHD11 mRNA (PMID 22206623)
- [Methionine deficiency co-treated with Choline deficiency co-treated with Folic Acid deficiency] results in increased methylation of ABHD11 gene (PMID 20938992)
- [Methionine deficiency co-treated with Choline deficiency co-treated with Folic Acid deficiency] results in increased methylation of ABHD12 gene (PMID 20938992)
- [1,2-Dimethylhydrazine co-treated with Folic Acid] results in decreased expression of ABHD17A mRNA (PMID 22206623)
- [1,2-Dimethylhydrazine co-treated with Folic Acid] results in decreased expression of ABHD17B mRNA (PMID 22206623)
- [Choline deficiency co-treated with Folic Acid deficiency co-treated with Methionine deficiency] results in increased expression of ABHD2 mRNA (PMID 29127188)
- [Methionine deficiency co-treated with Choline deficiency co-treated with Folic Acid deficiency] results in increased expression of ABHD2 mRNA (PMID 20938992)
- [1,2-Dimethylhydrazine co-treated with Folic Acid] results in decreased expression of ABHD5 mRNA (PMID 22206623)
- Folic Acid inhibits the reaction [1,2-Dimethylhydrazine results in decreased expression of ABI2 mRNA] (PMID 22206623)
- Folic Acid inhibits the reaction [1,2-Dimethylhydrazine results in decreased expression of ABLIM2 mRNA] (PMID 22206623)
- [Methionine deficiency co-treated with Choline deficiency co-treated with Folic Acid deficiency] results in decreased expression of ABLIM3 mRNA (PMID 20938992)
- [1,2-Dimethylhydrazine co-treated with Folic Acid] results in decreased expression of ABR mRNA (PMID 22206623)
- [Methionine deficiency co-treated with Choline deficiency co-treated with Folic Acid deficiency] results in increased expression of ABR mRNA (PMID 20938992)
- [1,2-Dimethylhydrazine co-treated with Folic Acid] results in decreased expression of ABRACL mRNA (PMID 22206623)
- [Methionine deficiency co-treated with Choline deficiency co-treated with Folic Acid deficiency] results in increased methylation of ABTB1 gene (PMID 20938992)
- [1,2-Dimethylhydrazine co-treated with Folic Acid] results in increased expression of ACAA1A mRNA (PMID 22206623)
- [1,2-Dimethylhydrazine co-treated with Folic Acid] results in decreased expression of ACAA2 mRNA (PMID 22206623)
- [1,2-Dimethylhydrazine co-treated with Folic Acid] results in increased expression of ACACB mRNA (PMID 22206623)
- [Methionine co-treated with Choline co-treated with Folic Acid co-treated with Betaine co-treated with Vitamin B 12 co-treated with Zinc] results in decreased expression of ACACB mRNA (PMID 33549593)
- [1,2-Dimethylhydrazine co-treated with Folic Acid] results in decreased expression of ACAD10 mRNA (PMID 22206623)
- [1,2-Dimethylhydrazine co-treated with Folic Acid] results in decreased expression of ACAD9 mRNA (PMID 22206623)
- [Methionine deficiency co-treated with Choline deficiency co-treated with Folic Acid deficiency] results in decreased methylation of ACAD9 gene (PMID 20938992)
- [1,2-Dimethylhydrazine co-treated with Folic Acid] results in decreased expression of ACADL mRNA (PMID 22206623)
- [1,2-Dimethylhydrazine co-treated with Folic Acid] results in decreased expression of ACADM mRNA (PMID 22206623)
- [Methionine deficiency co-treated with Choline deficiency co-treated with Folic Acid deficiency] results in decreased expression of ACADM mRNA (PMID 22872676)
- Folic Acid inhibits the reaction [1,2-Dimethylhydrazine results in increased expression of ACADS mRNA] (PMID 22206623)
- [1,2-Dimethylhydrazine co-treated with Folic Acid] results in increased expression of ACAP3 mRNA (PMID 22206623)
- [Methionine deficiency co-treated with Choline deficiency co-treated with Folic Acid deficiency] results in increased methylation of ACAP3 gene (PMID 20938992)
- [1,2-Dimethylhydrazine co-treated with Folic Acid] results in decreased expression of ACAT1 mRNA (PMID 22206623)
- [1,2-Dimethylhydrazine co-treated with Folic Acid] results in decreased expression of ACAT2 mRNA (PMID 22206623)
- Folic Acid inhibits the reaction [1,2-Dimethylhydrazine results in decreased expression of ACBD3 mRNA] (PMID 22206623)
- [1,2-Dimethylhydrazine co-treated with Folic Acid] results in decreased expression of ACBD4 mRNA (PMID 22206623)
- [Methionine deficiency co-treated with Choline deficiency co-treated with Folic Acid deficiency] results in decreased methylation of ACBD5 gene (PMID 20938992)
- [1,2-Dimethylhydrazine co-treated with Folic Acid] results in decreased expression of ACBD6 mRNA (PMID 22206623)
- [Methionine deficiency co-treated with Choline deficiency co-treated with Folic Acid deficiency] results in decreased methylation of ACBD6 gene (PMID 20938992)
- Folic Acid inhibits the reaction [1,2-Dimethylhydrazine results in decreased expression of ACE mRNA] (PMID 22206623)
- [Methionine deficiency co-treated with Choline deficiency co-treated with Folic Acid deficiency] results in increased expression of ACER2 mRNA (PMID 20938992)
- [1,2-Dimethylhydrazine co-treated with Folic Acid] results in decreased expression of ACER3 mRNA (PMID 22206623)
- Folic Acid inhibits the reaction [1,2-Dimethylhydrazine results in increased expression of ACLY mRNA] (PMID 22206623)
- [Methionine deficiency co-treated with Choline deficiency co-treated with Folic Acid deficiency] results in decreased methylation of ACLY gene (PMID 20938992)
- [1,2-Dimethylhydrazine co-treated with Folic Acid] results in decreased expression of ACO2 mRNA (PMID 22206623)
- [Methionine deficiency co-treated with Choline deficiency co-treated with Folic Acid deficiency] results in decreased methylation of ACO2 gene (PMID 20938992)
- [Choline deficiency co-treated with Folic Acid deficiency co-treated with Methionine deficiency] results in decreased expression of ACOT1 mRNA (PMID 29127188)
- [Methionine deficiency co-treated with Choline deficiency co-treated with Folic Acid deficiency] results in increased expression of ACOT10 mRNA (PMID 20938992)
- [1,2-Dimethylhydrazine co-treated with Folic Acid] results in increased expression of ACOT11 mRNA (PMID 22206623)
- [1,2-Dimethylhydrazine co-treated with Folic Acid] results in decreased expression of ACOT13 mRNA (PMID 22206623)
- [Choline deficiency co-treated with Folic Acid deficiency co-treated with Methionine deficiency] results in increased expression of ACOT2 mRNA (PMID 29127188)
- [Methionine deficiency co-treated with Choline deficiency co-treated with Folic Acid deficiency] results in increased expression of ACOT2 mRNA (PMID 20938992)
- [Methionine deficiency co-treated with Choline deficiency co-treated with Folic Acid deficiency] results in increased expression of ACOT5 mRNA (PMID 20938992)
- [1,2-Dimethylhydrazine co-treated with Folic Acid] results in decreased expression of ACOT7 mRNA (PMID 22206623)
- [1,2-Dimethylhydrazine co-treated with Folic Acid] results in decreased expression of ACOT8 mRNA (PMID 22206623)
- [1,2-Dimethylhydrazine co-treated with Folic Acid] results in decreased expression of ACOT9 mRNA (PMID 22206623)
- [Choline deficiency co-treated with Folic Acid deficiency co-treated with Methionine deficiency] results in increased expression of ACOT9 mRNA (PMID 29127188)
- [Methionine deficiency co-treated with Choline deficiency co-treated with Folic Acid deficiency] results in increased expression of ACOT9 mRNA (PMID 20938992)
- [1,2-Dimethylhydrazine co-treated with Folic Acid] results in increased expression of ACOX1 mRNA (PMID 22206623)
- [Methionine deficiency co-treated with Choline deficiency co-treated with Folic Acid deficiency] results in decreased expression of ACOX1 mRNA (PMID 20938992, 22872676)
- [1,2-Dimethylhydrazine co-treated with Folic Acid] results in decreased expression of ACOX3 mRNA (PMID 22206623)
- Folic Acid inhibits the reaction [1,2-Dimethylhydrazine results in increased expression of ACP2 mRNA] (PMID 22206623)
- [1,2-Dimethylhydrazine co-treated with Folic Acid] results in decreased expression of ACP6 mRNA (PMID 22206623)
- [1,2-Dimethylhydrazine co-treated with Folic Acid] results in decreased expression of ACSF2 mRNA (PMID 22206623)
- [Methionine deficiency co-treated with Choline deficiency co-treated with Folic Acid deficiency] results in increased expression of ACSL4 mRNA (PMID 20938992)
- Folic Acid inhibits the reaction [1,2-Dimethylhydrazine results in increased expression of ACSL5 mRNA] (PMID 22206623)
- [1,2-Dimethylhydrazine co-treated with Folic Acid] results in decreased expression of ACSM3 mRNA (PMID 22206623)
- [1,2-Dimethylhydrazine co-treated with Folic Acid] results in decreased expression of ACSS1 mRNA (PMID 22206623)
- [Choline deficiency co-treated with Folic Acid deficiency co-treated with Methionine deficiency] results in increased expression of ACSS1 mRNA (PMID 29127188)
- [Methionine deficiency co-treated with Choline deficiency co-treated with Folic Acid deficiency] results in increased expression of ACSS1 mRNA (PMID 20938992)
- [1,2-Dimethylhydrazine co-treated with Folic Acid] results in decreased expression of ACSS2 mRNA (PMID 22206623)
- Folic Acid inhibits the reaction [1,2-Dimethylhydrazine results in increased expression of ACTA1 mRNA] (PMID 22206623)
- [Methionine deficiency co-treated with Choline deficiency co-treated with Folic Acid deficiency] results in increased expression of ACTA1 mRNA (PMID 20938992)
- [1,2-Dimethylhydrazine co-treated with Folic Acid] results in increased expression of ACTA2 mRNA (PMID 22206623)
- 6,7-dimethyl-2-(2E)-3-(1-methyl-2-phenyl-1H-pyrrolo(2,3-b)pyridin-3-yl-prop-2-enoyl)-1,2,3,4-tetrahydroisoquinoline hydrochloride inhibits the reaction [Folic Acid results in increased expression of ACTA2 protein] (PMID 31447676)
- 6,7-dimethyl-2-(2E)-3-(1-methyl-2-phenyl-1H-pyrrolo(2,3-b)pyridin-3-yl-prop-2-enoyl)-1,2,3,4-tetrahydroisoquinoline hydrochloride promotes the reaction [pyrazolanthrone inhibits the reaction [Folic Acid results in increased expression of ACTA2 protein]] (PMID 31447676)
- celastrol inhibits the reaction [Folic Acid results in increased expression of ACTA2 protein] (PMID 29789558)
- [Choline deficiency co-treated with Folic Acid deficiency] results in increased expression of ACTA2 mRNA (PMID 23439872)
- CYBB mutant form inhibits the reaction [[Folic Acid deficiency results in increased abundance of Homocysteine] which results in increased expression of ACTA2 mRNA] (PMID 21647593)
- CYBB mutant form inhibits the reaction [[Folic Acid deficiency results in increased abundance of Homocysteine] which results in increased expression of ACTA2 protein] (PMID 21647593)
- CYBB mutant form inhibits the reaction [Folic Acid deficiency results in increased expression of ACTA2 protein] (PMID 21647593)
- Decitabine inhibits the reaction [Folic Acid results in increased expression of ACTA2 mRNA] (PMID 39617304)
- Decitabine inhibits the reaction [Folic Acid results in increased expression of ACTA2 protein] (PMID 39617304)
- [Folic Acid deficiency results in increased abundance of Homocysteine] which results in increased expression of ACTA2 mRNA (PMID 21647593)
- [Folic Acid deficiency results in increased abundance of Homocysteine] which results in increased expression of ACTA2 protein (PMID 21647593)
- [Methionine deficiency co-treated with Choline deficiency co-treated with Folic Acid deficiency] results in increased expression of ACTA2 mRNA (PMID 20938992)
- pyrazolanthrone inhibits the reaction [Folic Acid results in increased expression of ACTA2 protein] (PMID 31447676)
- pyrazolanthrone promotes the reaction [6,7-dimethyl-2-(2E)-3-(1-methyl-2-phenyl-1H-pyrrolo(2,3-b)pyridin-3-yl-prop-2-enoyl)-1,2,3,4-tetrahydroisoquinoline hydrochloride inhibits the reaction [Folic Acid results in increased expression of ACTA2 protein]] (PMID 31447676)
- SR 144528 inhibits the reaction [celastrol inhibits the reaction [Folic Acid results in increased expression of ACTA2 protein]] (PMID 29789558)
- trichostatin A inhibits the reaction [Folic Acid results in increased expression of ACTA2 mRNA] (PMID 39617304)
- trichostatin A inhibits the reaction [Folic Acid results in increased expression of ACTA2 protein] (PMID 39617304)
- [Methionine deficiency co-treated with Choline deficiency co-treated with Folic Acid deficiency] results in increased expression of ACTC1 mRNA (PMID 20938992)
- Folic Acid inhibits the reaction [1,2-Dimethylhydrazine results in increased expression of ACTG1 mRNA] (PMID 22206623)
- [1,2-Dimethylhydrazine co-treated with Folic Acid] results in increased expression of ACTG2 mRNA (PMID 22206623)
- Folic Acid inhibits the reaction [1,2-Dimethylhydrazine results in increased expression of ACTL6A mRNA] (PMID 22206623)
- Folic Acid inhibits the reaction [1,2-Dimethylhydrazine results in increased expression of ACTN1 mRNA] (PMID 22206623)
- [1,2-Dimethylhydrazine co-treated with Folic Acid] results in decreased expression of ACTR10 mRNA (PMID 22206623)
- [1,2-Dimethylhydrazine co-treated with Folic Acid] results in decreased expression of ACTR1A mRNA (PMID 22206623)
- [Methionine deficiency co-treated with Choline deficiency co-treated with Folic Acid deficiency] results in decreased methylation of ACTR1A gene (PMID 20938992)
- [1,2-Dimethylhydrazine co-treated with Folic Acid] results in decreased expression of ACTR2 mRNA (PMID 22206623)
- [1,2-Dimethylhydrazine co-treated with Folic Acid] results in decreased expression of ACTR3 mRNA (PMID 22206623)
- [Methionine deficiency co-treated with Choline deficiency co-treated with Folic Acid deficiency] results in increased methylation of ACTR5 gene (PMID 20938992)
- [1,2-Dimethylhydrazine co-treated with Folic Acid] results in decreased expression of ACTR6 mRNA (PMID 22206623)
- [1,2-Dimethylhydrazine co-treated with Folic Acid] results in increased expression of ACTR8 mRNA (PMID 22206623)
- [1,2-Dimethylhydrazine co-treated with Folic Acid] results in decreased expression of ACVR1B mRNA (PMID 22206623)
- [Methionine deficiency co-treated with Choline deficiency co-treated with Folic Acid deficiency] results in decreased methylation of ACVR1C gene (PMID 20938992)
- [Methionine deficiency co-treated with Choline deficiency co-treated with Folic Acid deficiency] results in decreased methylation of ACVR2B gene (PMID 20938992)
- [1,2-Dimethylhydrazine co-treated with Folic Acid] results in decreased expression of ACY3 mRNA (PMID 22206623)
- [1,2-Dimethylhydrazine co-treated with Folic Acid] results in decreased expression of ADAL mRNA (PMID 22206623)
- Folic Acid inhibits the reaction [1,2-Dimethylhydrazine results in decreased expression of ADAM11 mRNA] (PMID 22206623)
- [Methionine deficiency co-treated with Choline deficiency co-treated with Folic Acid deficiency] results in decreased expression of ADAM11 mRNA (PMID 20938992)
- [Methionine deficiency co-treated with Choline deficiency co-treated with Folic Acid deficiency] results in increased methylation of ADAM12 gene (PMID 20938992)
- [Methionine deficiency co-treated with Choline deficiency co-treated with Folic Acid deficiency] results in increased expression of ADAM15 mRNA (PMID 20938992)
- [Methionine deficiency co-treated with Choline deficiency co-treated with Folic Acid deficiency] results in increased expression of ADAM19 mRNA (PMID 20938992)
- Folic Acid inhibits the reaction [Doxorubicin results in decreased expression of ADAM4 mRNA] (PMID 28608983)
- [Methionine deficiency co-treated with Choline deficiency co-treated with Folic Acid deficiency] results in increased expression of ADAM8 mRNA (PMID 20938992)
- [1,2-Dimethylhydrazine co-treated with Folic Acid] results in decreased expression of ADAM9 mRNA (PMID 22206623)
- [1,2-Dimethylhydrazine co-treated with Folic Acid] results in decreased expression of ADAMDEC1 mRNA (PMID 22206623)
- [Methionine deficiency co-treated with Choline deficiency co-treated with Folic Acid deficiency] results in increased expression of ADAMTS12 mRNA (PMID 20938992)
- [Methionine deficiency co-treated with Choline deficiency co-treated with Folic Acid deficiency] results in decreased methylation of ADAMTS15 gene (PMID 20938992)
- [Methionine deficiency co-treated with Choline deficiency co-treated with Folic Acid deficiency] results in decreased methylation of and results in increased expression of ADAMTS15 (PMID 20938992)
- [Methionine deficiency co-treated with Choline deficiency co-treated with Folic Acid deficiency] results in increased expression of ADAMTS15 mRNA (PMID 20938992)
- [Methionine deficiency co-treated with Choline deficiency co-treated with Folic Acid deficiency] results in increased expression of ADAMTS16 mRNA (PMID 20938992)
- [Methionine deficiency co-treated with Choline deficiency co-treated with Folic Acid deficiency] results in increased expression of ADAMTS2 mRNA (PMID 20938992)
- [Methionine deficiency co-treated with Choline deficiency co-treated with Folic Acid deficiency] results in decreased expression of ADAMTS7 mRNA (PMID 20938992)
- [Methionine deficiency co-treated with Choline deficiency co-treated with Folic Acid deficiency] results in increased expression of ADAMTS9 mRNA (PMID 20938992)
- [Methionine deficiency co-treated with Choline deficiency co-treated with Folic Acid deficiency] results in increased expression of ADAMTSL2 mRNA (PMID 20938992)
- [Methionine deficiency co-treated with Choline deficiency co-treated with Folic Acid deficiency] results in increased methylation of ADAMTSL5 gene (PMID 20938992)
- [1,2-Dimethylhydrazine co-treated with Folic Acid] results in increased expression of ADAP1 mRNA (PMID 22206623)
- [Methionine deficiency co-treated with Choline deficiency co-treated with Folic Acid deficiency] results in increased methylation of ADAP2 gene (PMID 20938992)
- [1,2-Dimethylhydrazine co-treated with Folic Acid] results in increased expression of ADARB1 mRNA (PMID 22206623)
- [1,2-Dimethylhydrazine co-treated with Folic Acid] results in decreased expression of ADCK1 mRNA (PMID 22206623)
- [1,2-Dimethylhydrazine co-treated with Folic Acid] results in decreased expression of ADCK2 mRNA (PMID 22206623)
- [Methionine deficiency co-treated with Choline deficiency co-treated with Folic Acid deficiency] results in increased expression of ADCY2 mRNA (PMID 20938992)
- [Methionine deficiency co-treated with Choline deficiency co-treated with Folic Acid deficiency] results in increased expression of ADCY3 mRNA (PMID 20938992)
- Folic Acid inhibits the reaction [1,2-Dimethylhydrazine results in increased expression of ADCY6 mRNA] (PMID 22206623)
- [Methionine deficiency co-treated with Choline deficiency co-treated with Folic Acid deficiency] results in increased expression of ADCY7 mRNA (PMID 20938992)
- Folic Acid inhibits the reaction [1,2-Dimethylhydrazine results in increased expression of ADCY9 mRNA] (PMID 22206623)
- [Methionine deficiency co-treated with Choline deficiency co-treated with Folic Acid deficiency] results in decreased methylation of ADD3 gene (PMID 20938992)
- [1,2-Dimethylhydrazine co-treated with Folic Acid] results in decreased expression of ADGRA3 mRNA (PMID 22206623)
- [1,2-Dimethylhydrazine co-treated with Folic Acid] results in increased expression of ADGRB1 mRNA (PMID 22206623)
- [Methionine deficiency co-treated with Choline deficiency co-treated with Folic Acid deficiency] results in decreased methylation of ADGRB1 gene (PMID 20938992)
- [Methionine deficiency co-treated with Choline deficiency co-treated with Folic Acid deficiency] results in increased methylation of ADGRB2 gene (PMID 20938992)
- [1,2-Dimethylhydrazine co-treated with Folic Acid] results in increased expression of ADGRE1 mRNA (PMID 22206623)
- Metformin inhibits the reaction [Folic Acid results in increased expression of ADGRE1 mRNA] (PMID 29380373)
- [Methionine co-treated with Choline co-treated with Folic Acid co-treated with Betaine co-treated with Vitamin B 12 co-treated with Zinc co-treated with Phenobarbital] results in increased expression of ADGRG2 mRNA (PMID 33549593)
- [Methionine deficiency co-treated with Choline deficiency co-treated with Folic Acid deficiency] results in decreased expression of ADGRG2 mRNA (PMID 20938992)
- [1,2-Dimethylhydrazine co-treated with Folic Acid] results in increased expression of ADGRG3 mRNA (PMID 22206623)
- [Methionine deficiency co-treated with Choline deficiency co-treated with Folic Acid deficiency] results in increased expression of ADGRG6 mRNA (PMID 20938992)
- [Methionine deficiency co-treated with Choline deficiency co-treated with Folic Acid deficiency] results in increased methylation of ADGRG6 gene (PMID 20938992)
- [1,2-Dimethylhydrazine co-treated with Folic Acid] results in decreased expression of ADGRL1 mRNA (PMID 22206623)
- [Methionine deficiency co-treated with Choline deficiency co-treated with Folic Acid deficiency] results in increased methylation of ADGRL2 gene (PMID 20938992)
- [Methionine deficiency co-treated with Choline deficiency co-treated with Folic Acid deficiency] results in increased methylation of and results in decreased expression of ADGRL2 (PMID 20938992)
- [Methionine deficiency co-treated with Choline deficiency co-treated with Folic Acid deficiency] results in increased expression of ADGRV1 mRNA (PMID 20938992)
